Kinetic measurements of one enzymatic reaction
Homo sapiens: enzyme, NR1H3 (Q13133). Source: 24-hydroxycholesterol sulfation by human cytosolic sulfotransferases: formation of monosulfates and disulfates, molecular modeling, sulfatase sensitivity, and inhibition of liver x receptor activation (PMID 19589875).
  - forward direction; inhibited by (24S)-Hydroxycholesterol 3-sulfate

Reaction: T0901317 + LXR-alpha <-> Enzyme-T0901317-complex (SABIO-RK)